spiromastixone L biosynthetic gene cluster (FunBGCs FBGC00753)

Organism: Spiromastix sp. SCSIO F190

Genes, in cluster order
- spmt7 (XHH12420.1; 2525 aa, -): polyketide synthase Spmt7
- spmt8 (XHH12421.1; 2142 aa, +): polyketide synthase Spmt8

References: PMID 39303077